L-tryptophan biosynthesis in Shewanella denitrificans (strain OS217 / ATCC BAA-1090 / DSM 15013)

Class: Amino-acid biosynthesis

Sub-pathway: L-tryptophan from chorismate
Step 2 of 5: Anthranilate phosphoribosyltransferase, gene trpD (Sden_2452), UniProt Q12LE4, EC 2.4.2.18
  N-(5-phospho-beta-D-ribosyl)anthranilate + diphosphate = 5-phospho-alpha-D-ribose 1-diphosphate + anthranilate [RHEA:11768]
  Cofactors: Mg(2+)
  Evidence for the pathway: by sequence model
Step 5 of 5: Tryptophan synthase beta chain, gene trpB (Sden_2454), UniProt Q12LE2, EC 4.2.1.20
  (1S,2R)-1-C-(indol-3-yl)glycerol 3-phosphate + L-serine = D-glyceraldehyde 3-phosphate + L-tryptophan + H2O [RHEA:10532]
  Cofactors: pyridoxal 5'-phosphate
  Function: The beta subunit is responsible for the synthesis of L-tryptophan from indole and L-serine.
  Evidence for the pathway: by sequence model
